3-(hydroxymethyl)phenytoin
Homo sapiens, Comparative Toxicogenomics Database, MeSH C043104

Interactions in context:
- ALPP protein results in increased chemical synthesis of 3-(hydroxymethyl)phenytoin (PMID 1495895)
